T-box(Val) regulon
Deinococcus deserti VCD115, RegPrecise 3

Biological process: Amino acid metabolism
Effector: Val-tRNA
Regulator family: RF00230
Regulog: T-box(Val) - Deinococcus-Thermus
Regulator type: RNA regulatory element
Size: 2 genes in 1 operons
Method: comparative genomics reconstruction; positions are relative to the first gene's start codon

Regulated operons:
- Deide_06710-valS. Element: CCTGAGCAGTGACCG... at -342 (score 48.1). Genes: Deide_06710: Nudix dNTPase DR0149 (EC 3.6.1.-); valS (Deide_06720): Valyl-tRNA synthetase (EC 6.1.1.9).
